Nfe2l1 (MGI:MGI:99421)
GO-CAM causal activity model. Organism: Mus musculus.

Annotated activities:
- Nfe2l1 has cholesterol binding [direct assay: PMID 29149604]
- Nfe2l1 has chromatin binding [direct assay: PMID 25637874]
- Nfe2l1 acts causally upstream of or within mitotic metaphase [mutant phenotype: PMID 22971132]
- Nfe2l1 acts causally upstream of or within regulation of inflammatory response [mutant phenotype: PMID 29149604]
- Nfe2l1 acts causally upstream of or within glial cell fate commitment [direct assay: PMID 23840004]
- Nfe2l1 acts causally upstream of or within L-cysteine transport [mutant phenotype: PMID 25092871]
- Nfe2l1 acts causally upstream of or within regulation of mitotic nuclear division [mutant phenotype: PMID 22971132]
- Nfe2l1 acts causally upstream of or within regulation of nucleus organization [mutant phenotype: PMID 22971132]
- Nfe2l1 acts causally upstream of or within glutathione metabolic process [mutant phenotype: PMID 25092871]
- Nfe2l1 acts causally upstream of or within regulation of lipid metabolic process [mutant phenotype: PMID 25092871]
- Nfe2l1 acts causally upstream of or within spinal cord motor neuron differentiation [mutant phenotype: PMID 21554501]
- Nfe2l1 acts causally upstream of or within regulation of transcription by RNA polymerase II [mutant phenotype: PMID 27920251]
- Nfe2l1 acts causally upstream of or within response to endoplasmic reticulum stress [direct assay: PMID 25637874]
- Nfe2l1 acts causally upstream of or within regulation of glucose metabolic process [mutant phenotype: PMID 25041126]
- Nfe2l1 acts causally upstream of or within regulation of response to endoplasmic reticulum stress [mutant phenotype: PMID 29400713]
- Nfe2l1 acts causally upstream of or within regulation of proteasomal protein catabolic process [mutant phenotype: PMID 29400713]
- Nfe2l1 acts causally upstream of or within regulation of gene expression [mutant phenotype: PMID 25092871]
- Nfe2l1 acts causally upstream of or within glucose 6-phosphate metabolic process [mutant phenotype: PMID 25041126]
- Nfe2l1 acts causally upstream of or within fructose 6-phosphate metabolic process [mutant phenotype: PMID 25041126]
- Nfe2l1 acts causally upstream of or within regulation of fatty acid metabolic process [mutant phenotype: PMID 25092871]
- Nfe2l1 acts causally upstream of or within cellular response to cholesterol [mutant phenotype: PMID 29149604]
- Nfe2l1 acts causally upstream of or within cholesterol homeostasis [mutant phenotype: PMID 29149604]
- Nfe2l1 acts causally upstream of or within protein polyubiquitination [mutant phenotype: PMID 21554501]
- Nfe2l1 acts causally upstream of or within cellular homeostasis [mutant phenotype: PMID 29400713]
- Nfe2l1 acts causally upstream of or within cellular response to cold [mutant phenotype: PMID 29400713]
- Nfe2l1 acts causally upstream of or within erythrocyte differentiation (occurs in testicular artery) [mutant phenotype: PMID 9501099]
- Nfe2l1 acts causally upstream of or within positive regulation of transcription by RNA polymerase II [direct assay, mutant phenotype: PMID 23144760, PMID 24462598]
- Nfe2l1 acts causally upstream of or within cellular response to copper ion [mutant phenotype: PMID 24462598]
- Nfe2l1 has promoter-specific chromatin binding [direct assay: PMID 25637874]
- Nfe2l1 has protein binding; input Eif2ak3 [physical interaction: PMID 14517290]
- Nfe2l1 has transcription coactivator activity [direct assay: PMID 23144760]
Other statements:
- Nfe2l1 (located in endoplasmic reticulum membrane) [direct assay: PMID 25290918]
- Nfe2l1 (located in endoplasmic reticulum) [direct assay: PMID 29400713]
- Nfe2l1 (located in nucleus) [direct assay: PMID 23144760]